Caption: Network of NO and low oxygen interactions in a developmental stage-based context. Somatic embryogenesis, seed germination, RAM, and SAM. (A) The SAM displays a state of physiological hypoxia which prevents N-degron pathway activation, that is also influenced by low NO levels. VRN2 contributes to vernalization and hypoxia tolerance, while ZPR2 sustains leaf production in the SAM. (B) SE is generally favored by mild hypoxia, and oxidative stress-inducing compounds promote dedifferentiation by increasing endogenous auxin levels. NO stimulates the activation of cell division and embryogenic cell formation in some systems. Mutation of PGB2 increases the number of somatic embryos by suppressing the expression of MYC2 and induces the transcription of several IAA biosynthetic genes promoting SE. (C) NO is necessary for completion of germination; NO binds to ABI5, through Cys S-nitrosation of Cys153, and promotes the interaction with CULLIN4-based and KEEP ON GOING E3 ligases and consequently its degradation by the proteasome. ABI5 is modulated by NO and O2 through the N-degron pathway. Members of the ERFVII group have been identified as ABI5 transcriptional activators. (D) NO is necessary for normal RAM organization; however, high levels of NO reduce PIN1-dependent auxin transport, reducing RAM activity. NO influences meristem size and promotes PR root growth by preventing N-degron pathway activation. (E) NO donor treatments promote lateral root growth in a dose-dependent manner, NO could be promoting RAP2.12 degradation and thus reducing LRP stabilization and inhibiting LR density. Arrows and bars indicate positive and inhibitory effects, respectively. Dotted arrows and bars indicate putative regulations (created with BioRender.com). ZPR2 (protein LITTLE ZIPPER 2); VRN2 (VERNALIZATION 2); PGB2 (phytoglobin 2); MYC2 (basic helix–loop–helix protein 6); IAA (indole-3-acetic acid); ABA (abscisic acid); ABI5 (ABA INSENSITIVE 5); ERFVII (Group VII ethylene response factors); PRT6 (PROTEOLYSIS 6); PIN1 (PIN-FORMED 1); SAM (shoot apical meristem); SE (somatic embryogenesis); RAM (root apical meristem); PR (primary root); LR (lateral root).
Paper: Nitric oxide function during oxygen deprivation in physiological and stress processes. Isabel Manrique-Gil, et al. J Exp Bot. 2021 Feb 11;72(3):904-916. PMC7876777, F2
Pathway figure: Network of NO and low oxygen interactions in a developmental stage-based context
